# Prm1 (protamine 1)

Organism: Mus musculus
Source: PhosphoSitePlus regulatory sites

Modified sites with a known effect (3):
- S9 phosphorylation: ARYRCCRsKSRSRCR | domain Protamine_P1 | function: molecular association, regulation; intracellular localization | process: chromatin organization, altered | protein binding: NPM2 (induced); HIRA (induced) | other binding: DNA (disrupted) | note: induces protamine-to-histone exchange on DNA | PMID 32169215
- S43 phosphorylation: RCCRRRRsYTIRCKK | domain Protamine_P1 | function: molecular association, regulation; intracellular localization | process: chromatin organization, altered | protein binding: NPM2 (induced); HIRA (induced) | other binding: DNA (disrupted) | note: induces protamine-to-histone exchange on DNA | PMID 32169215
- K49 acetylation: RSYTIRCkKY_____ | function: molecular association, regulation | process: cell motility, altered; transcription, altered | other binding: DNA (disrupted) | note: two-cell embryos display differences in gene expression, altered decompaction, DNA replication patterns; K49A mutant causes sperm defects,  sperm motility, abnormal histone retention | PMID 37460896

Protein type: Cancer Testis Antigen (CTA); DNA-binding
UniProt: P02319
